ferulic acid
Bos taurus, Comparative Toxicogenomics Database, MeSH C004999

Ferulic acid binds to protein:
- ALB (PMID 17383242)

Ferulic acid results in decreased activity of protein:
- XDH (PMID 29071757)

Interactions in context:
- ferulic acid inhibits the reaction [7,3'-dihydroxy-4'-methoxyisoflavone binds to ALB protein] (PMID 17383242)
